Major TCR signalling pathways
Functional CRISPR screens in T cells reveal new opportunities for cancer immunotherapies. Minghua Xiang, et al. Mol Cancer. 2024;23(NA). PMC10996278, F5

Overview of the major TCR signalling pathways. The major signalling components and transcription factors involved in the transduction of TCR signals are shown in the figure. The red, blue, grey boxes represent stimulatory, inhibitory, and transcription factors, respectively. AP-1, activator protein 1; BCL10, B-cell lymphoma/leukaemia 10; CARMA1, CARD-containing MAGUK protein 1; CRAC, calcium release activated channel; CUL5, cullin-5; DAG, diacylglycerol; DGKA, diacylglycerol kinase alpha; DGKZ, diacylglycerol kinase zeta; DUSP6, dual specificity phosphatase 6; ERK, extracellular signal-regulated kinase 1; FAM49B, family with sequence similarity 49 member B; Fyn, FYN proto-oncogene; GRB2, growth factor receptor-bound protein 2; LAT, linker for activation of T cells; MEKK1, mitogen-activated protein kinase kinase kinase 1; IP3, inositol-1,4,5-trisphosphate; ITK, IL2 inducible T cell kinase; NFAT, nuclear factor of activated T cells; NF-κB, nuclear factor kappa-light-chain-enhancer of activated B cells; PLC-γ1, phospholipase C-gamma 1; PTPN6, protein tyrosine phosphatase non-receptor type 6; RNF7, ring finger protein 7; RHOH, Ras homolog family member H; SOCS1, suppressor of cytokine signalling 1; SLA2, Src like adaptor 2; TCEB2, elongin B; TCR, T cell receptor; UBASH3A, ubiquitin associated and SH3 domain containing A; VAV1, vav guanine nucleotide exchange factor 1; Zap70 ζ-chain associated protein kinase of 70 kDa

Candidate Homo sapiens genes, from OCR of the figure and alias matching: SOCS1, RNF7, CUL5, CD247, CBLB, CD5, SLA2, FYN, ZAP70, UBASH3A, RHOH, LCK, PTPN6, ITK, VAV1, LAT, PLCG1, CDC42, GRB2, DGKZ, DUSP6, DGKA, BCL10, MALT1, RELA, JUN, FOS
